Ugt1a6a: innate immunity interactions
Curated in InnateDB. Organism: Mus musculus.

- Tal1 interacts with Ugt1a6a (physical association; Ugt1a6a dna). chromatin immunoprecipitation assay, hematopoietic progenitor cell, hematopoietic cell line, PMID 19346495